Caption: Upon stimulation of Gq‐coupled receptors, the α component of the G‐protein activates phospholipase‐C (PLC), which cleaves membrane‐bound PIP2 into diacylglycerol (DAG) and inositol trisphosphate (IP3). DAG activates protein kinase C while IP3 triggers release of Ca2+ ions from internal Ca2+ stores. U73122 blocks the activity of PLC. PIP2 has been demonstrated to modulate several ion channels in previous studies, such as Kv7 channels (Suh & Hille, ) and SK channels (Zhang et al. ). Inset, the dashed box displays the pathway for production of different PIP molecules (blue hexagons), and the enzymes that phosphorylate each of them (purple boxes). Wortmannin blocks synthesis of PIP2 and PIP3 production while LY294,002 only blocks PIP3 production. Both work by blocking the synthetic enzymes.
Paper: Phosphatidylinositol 4,5‐bisphosphate (PIP2) modulates afterhyperpolarizations in oxytocin neurons of the supraoptic nucleus. Matthew K. Kirchner, et al. J Physiol. 2017 Jul 15;595(14):4927-4946. PMC5509854, Figure 2
Pathway figure: Phosphatidylinositol 4,5‐bisphosphate (PIP2) modulates afterhyperpolarizations in oxytocin neurons of the supraoptic nucleus
